Organism: Nitrobacter winogradskyi (strain ATCC 25391 / DSM 10237 / CIP 104748 / NCIMB 11846 / Nb-255)

Sub-pathway: pyruvate from D-glyceraldehyde 3-phosphate
Step 3 of 5: 2,3-bisphosphoglycerate-dependent phosphoglycerate mutase, gene gpmA (Nwi_0202), UniProt Q3SW71, EC 5.4.2.11
  (2R)-2-phosphoglycerate = (2R)-3-phosphoglycerate [RHEA:15901]
  Function: Catalyzes the interconversion of 2-phosphoglycerate and 3-phosphoglycerate.
  Evidence for the pathway: by sequence model
Step 4 of 5: Enolase, gene eno (Nwi_1827), UniProt Q3SRK4, EC 4.2.1.11
  (2R)-2-phosphoglycerate = phosphoenolpyruvate + H2O [RHEA:10164]
  Cofactors: Mg(2+)
  Location: Cytoplasm. Secreted. Cell surface
  Function: Catalyzes the reversible conversion of 2-phosphoglycerate (2-PG) into phosphoenolpyruvate (PEP). It is essential for the degradation of carbohydrates via glycolysis.
  Evidence for the pathway: by sequence model

Pathway: glycolysis (carbohydrate degradation) in Nitrobacter winogradskyi (strain ATCC 25391 / DSM 10237 / CIP 104748 / NCIMB 11846 / Nb-255).
